MNXR189078: Thromboxane-b2 exchange

Reaction: thromboxane B2 (MNXM1104004) [side 1] = thromboxane B2 (MNXM1104004) [side 2]
Mass and charge balanced. Transport between compartments.

The same reaction in each source database:
- BiGG EX_HC02180_e (Thromboxane-b2 exchange): Thromboxane-b2 [model boundary] = Thromboxane-b2 [extracellular]
- BiGG EX_txb2_e (Exchange of Thromboxane B2): Thromboxane B2 cytosol [model boundary] = Thromboxane B2 cytosol [extracellular]
- BiGG HMR_1316 (HMR 1316): Thromboxane-b2 [endoplasmic reticulum] = Thromboxane-b2 [cytosol]
- BiGG SK_txb2_c (Sink txb): Thromboxane B2 cytosol [model boundary] = Thromboxane B2 cytosol [cytosol]
- BiGG r2347 (Organic anion transporter 5 Utilized transport): Thromboxane-b2 [cytosol] = Thromboxane-b2 [extracellular]
- Rhea 50992: thromboxane B2(out) = thromboxane B2(in)
- VMH HMR_1316: thromboxane-b2 [cytosol] => thromboxane-b2 [endoplasmic reticulum]
- VMH r2347: thromboxane-b2 [extracellular] => thromboxane-b2 [cytosol]
